# Retinoids

SwissLipids class SLM:000508854.
Parent class: Isoprenoids
ChEBI: CHEBI:26537
Lipid structures in the class: 25